Pathway figure: Molecular targets and mechanism of action of GA in T2DM
Paper: Gallic acid: a dietary metabolite’s therapeutic potential in the management of atherosclerotic cardiovascular disease. Xiao-Lan Zhao, et al. Front Pharmacol. 2024;15(NA). PMC11747375, F4
Text mining of the figure suggests these Homo sapiens genes: SLC5A1, SLC2A2, CAT, CRAT, GLYAT, GPX1, GPX2, GPX3, GPX4, GPX5, GPX6, GPX7, GPX8, SOD1, SOD2, SOD3, SFRP4, BCL2, SLCO6A1, GSTK1, GSTA1, GSTA2, GSTA3, GSTA4, GSTA5, GSTM1, GSTM2, GSTM3, GSTM4, GSTM5, GSTO1, GSTO2, GSTP1, GSTT1, GSTT2, GSTZ1, GSTT2B, LDHA, LDHB, LDHC, NFKB1

Caption: Molecular targets and mechanism of action of GA in T2DM. Green arrows and red arrows indicated promotion and inhibition, respectively. Description: This figure illustrates the molecular mechanisms by which GAexerts therapeutic effects in T2DM. GA enhances insulin secretion by inhibiting oxidative stress, apoptosis, and the formation of SFRP4. Simultaneously, GA improves insulin resistance by activating the PPARγ-PI3K/Akt-GLUT4 signaling pathway, thereby increasing glucose uptake. Additionally, GA delays glucose absorption by inhibiting the activities of SGLT1, GLUT2, and α-amylase. In the figure, green arrows indicate processes or pathways promoted by GA, while red arrows highlight inhibitory effects
